Kinetic measurements of one enzymatic reaction
Acinetobacter glutaminasificans: glutamin-(asparagin-)ase (EC 3.5.1.38), ansB (P10172). Source: Glutaminase from Acinetobacter glutaminsificans (PMID 3910999).
  - forward direction; pH 7.5, 37 °C; Km(L-Glutamine) 5.8e-06 ± 1.5e-06 M
Acinetobacter glutaminasificans: glutamin-(asparagin-)ase (EC 3.5.1.38), ansB (P10172). Source: Isolation, crystallization, and properties of Achromobacteraceae glutaminase-asparaginase with antitumor activity (PMID 5017769).
  - forward direction; rate law Michaelis-Menten; pH 7.5, 37 °C; concentration(L-Glutamine) 1.9e-06 to 0.00019 M, Km(L-Glutamine) 5.8e-06 ± 1.5e-06 M
Arabidopsis thaliana: glutaminase (EC 3.5.1.2), ADCS (Q8LPN3). Source: Folate synthesis in plants: purification, kinetic properties, and inhibition of aminodeoxychorismate synthase (PMID 16466344).
  - forward direction; rate law Michaelis-Menten; recombinant; pH 8, 37 °C; kcat/Km(L-Glutamine) 20 M^-1 s^-1, concentration(unknown compound) 1.5e-07 to 2e-07 M, Vmax 5e-07 ± 1.667e-07 mol s^-1 g^-1, kcat 0.045 s^-1, Km(L-Glutamine) 0.0022 ± 0.0005 M, concentration(L-Glutamine) 1e-05 to 0.005 M
  - forward direction; rate law Competitive product inhibition; recombinant; pH 8, 37 °C; Ki(NH3) 0.02 M
Aspergillus oryzae: glutaminase (EC 3.5.1.2).
  - forward direction; pH 5, 25 °C; Km(L-Glutamine) 0.0012 M
Bacillus subtilis: glutaminase (EC 3.5.1.2), glsA2 (O07637). Source: Functional and structural characterization of four glutaminases from Escherichia coli and Bacillus subtilis (PMID 18459799).
  - forward direction; rate law Hill Cooperativity; recombinant; pH 7.5, 37 °C; kcat/S_half(L-Glutamine) 5100 M^-1 s^-1, Hill coefficient(L-Glutamine) 1.8 to 2.8, concentration(unknown compound) 0.0001 to 0.0002 mg/ml, S_half(L-Glutamine) 0.0076 ± 0.0003 M, kcat 38.8 ± 0.6 s^-1, concentration(L-Glutamine) 0.0001 to 0.15 M, Vmax 0.001165 ± 1.833e-05 mol s^-1 g^-1
Bacillus subtilis: glutaminase (EC 3.5.1.2), glsA1 (O31465). Source: Functional and structural characterization of four glutaminases from Escherichia coli and Bacillus subtilis (PMID 18459799).
  - forward direction; rate law Hill Cooperativity; recombinant; pH 8, 37 °C; concentration(L-Glutamine) 0.0001 to 0.15 M, kcat 67.7 ± 1.9 s^-1, S_half(L-Glutamine) 0.0276 ± 0.0016 M, concentration(unknown compound) 0.0001 to 0.0002 mg/ml, Vmax 0.001895 ± 5.333e-05 mol s^-1 g^-1, Hill coefficient(L-Glutamine) 1.8 to 2.8, kcat/S_half(L-Glutamine) 2450 M^-1 s^-1
Bacillus subtilis: glutaminase (EC 3.5.1.2), pdxT (P37528), pdxS (P37527). Source: On the two components of pyridoxal 5'-phosphate synthase from Bacillus subtilis (PMID 16030023).
  - forward direction; rate law Michaelis-Menten; recombinant; 37 °C; kcat 0.1267 ± 0.0001667 s^-1, concentration(unknown compound) 4e-06 M, Km(L-Glutamine) 0.00099 ± 1e-05 M, concentration(L-Glutamine) 0 to 0.01 M
  - forward direction; inhibited by Acivicin
Escherichia coli: amidophosphoribosyltransferase (EC 2.4.2.14).
  - forward direction; rate law Michaelis-Menten; recombinant; pH 8, 37 °C; Km(L-Glutamine) 0.193 ± 0.024 M, concentration(unknown compound) 0.001 mg/ml, Vmax 0.0001617 ± 4.167e-05 katal g^-1, kcat/Km(L-Glutamine) 47 M^-1 s^-1, concentration(L-Glutamine) 0 to 0.22 M
Escherichia coli: amidophosphoribosyltransferase (EC 2.4.2.14), purF (P0AG16). Source: Dual role for the glutamine phosphoribosylpyrophosphate amidotransferase ammonia channel. Interdomain signaling and intermediate channeling (PMID 10713115).
  - forward direction; rate law Michaelis-Menten; recombinant; pH 7.6, 37 °C; Km(L-Glutamine) 0.00157 ± 0.0001 M, concentration(L-Glutamine) 0 to 0.04 M, Vmax 0.0009917 ± 0.00012 mol s^-1 g^-1
  - forward direction
Escherichia coli: glutaminase (EC 3.5.1.2), ansB (P00805). Source: Engineering the substrate specificity of Escherichia coli asparaginase. II. Selective reduction of glutaminase activity by amino acid replacements at position 248 (PMID 11106175).
  - forward direction; rate law Ping Pong Bi Bi; pH 7, 25 °C; Km(L-Glutamine) 0.0035 ± 0.0005 M, kcat/Km(L-Glutamine) 94 M^-1 s^-1, kcat 0.33 ± 0.02 s^-1
  - forward direction
Escherichia coli: glutaminase (EC 3.5.1.2), glsA2 (P0A6W0). Source: Functional and structural characterization of four glutaminases from Escherichia coli and Bacillus subtilis (PMID 18459799).
  - forward direction; rate law Hill Cooperativity; recombinant; pH 7.5, 37 °C; kcat 101 ± 3.8 s^-1, concentration(L-Glutamine) 0.0001 to 0.15 M, kcat/S_half(L-Glutamine) 3400 M^-1 s^-1, Hill coefficient(L-Glutamine) 1.8 to 2.8, Vmax 0.002828 ± 0.0001067 mol s^-1 g^-1, concentration(unknown compound) 0.0001 to 0.0002 mg/ml, S_half(L-Glutamine) 0.0306 ± 0.0027 M
  - forward direction; inhibited by Phosphate
Escherichia coli: glutaminase (EC 3.5.1.2), glmS (P17169). Source: Ammonia channeling in bacterial glucosamine-6-phosphate synthase (Glms): molecular dynamics simulations and kinetic studies of protein mutants (PMID 17559838).
  - forward direction; recombinant; pH 7.5, 37 °C; kcat/Km(L-Glutamine) 3300 M^-1 s^-1, kcat 0.1667 ± 0.008333 s^-1, concentration(unknown compound) 0.0005 to 0.001 mg/ml, Km(L-Glutamine) 5e-05 ± 7e-06 M
  - forward direction
Escherichia coli: glutaminase (EC 3.5.1.2), glsA1 (P77454). Source: Functional and structural characterization of four glutaminases from Escherichia coli and Bacillus subtilis (PMID 18459799).
  - forward direction; rate law Hill Cooperativity; recombinant; pH 7.5, 37 °C; Hill coefficient(L-Glutamine) 1.8 to 2.8, Vmax 0.002558 ± 4.833e-05 mol s^-1 g^-1, concentration(unknown compound) 0.0001 to 0.0002 mg/ml, S_half(L-Glutamine) 0.0073 ± 0.0003 M, concentration(L-Glutamine) 0.0001 to 0.15 M, kcat/S_half(L-Glutamine) 1.25e+04 M^-1 s^-1, kcat 91.4 ± 1.7 s^-1
  - forward direction
  - forward direction; inhibited by Ampicillin; rate law Hill Cooperativity; recombinant; pH 7.5, 37 °C; kcat 82.5 ± 2.9 s^-1, kcat/S_half(L-Glutamine) 7700 M^-1 s^-1, S_half(L-Glutamine) 0.0107 ± 0.0007 M, concentration(L-Glutamine) 0.0001 to 0.15 M, concentration(Ampicillin) 0.0015 M, concentration(unknown compound) 0.0001 to 0.0002 mg/ml, Vmax 0.00231 ± 8.167e-05 mol s^-1 g^-1
  - forward direction; inhibited by Ampicillin; rate law Hill Cooperativity; recombinant; pH 7.5, 37 °C; concentration(L-Glutamine) 0.0001 to 0.15 M, concentration(unknown compound) 0.0001 to 0.0002 mg/ml, kcat/S_half(L-Glutamine) 6900 M^-1 s^-1, S_half(L-Glutamine) 0.0123 ± 0.0008 M, concentration(Ampicillin) 0.003 M, Vmax 0.00237 ± 7.833e-05 mol s^-1 g^-1, kcat 84.6 ± 2.8 s^-1
  - forward direction; inhibited by Ampicillin; rate law Competitive inhibition; recombinant; pH 7.5, 37 °C; Ki(Ampicillin) 0.0035 M, concentration(Ampicillin) 0 to 0.012 M, concentration(unknown compound) 0.0002 mg/ml, concentration(L-Glutamine) 0.012 M
  - forward direction; inhibited by Penicillin; rate law Competitive inhibition; recombinant; pH 7.5, 37 °C; concentration(unknown compound) 0.0002 mg/ml, Ki(Penicillin) 0.0064 M, concentration(Penicillin) 0 to 0.012 M, concentration(L-Glutamine) 0.012 M
  - forward direction; inhibited by Phosphate
  - forward direction; inhibited by Mg2+
  - forward direction; inhibited by Mn2+
Escherichia coli: CTP synthase (EC 6.3.4.2). Source: Alternative substrates for wild-type and L109A E. coli CTP Synthases (PMID 15511226).
  - forward direction; rate law Michaelis-Menten; pH 8, 37 °C; concentration(L-Glutamine) 0.00025 to 0.01 M, Km(L-Glutamine) 0.000327 ± 2e-06 M, kcat 5.62 ± 0.12 s^-1, concentration(unknown compound) 0.005 to 0.056 mg/ml, kcat/Km(L-Glutamine) 1.72e+04 ± 100 M^-1 s^-1
  - forward direction
Escherichia coli: CTP synthase (EC 6.3.4.2), pyrG (P0A7E5). Source: The role of lysine residues 297 and 306 in nucleoside triphosphate regulation of E. coli CTP synthase: inactivation by 2',3'-dialdehyde ATP and mutational analyses (PMID 16427816).
  - forward direction; activated by GTP
Homo sapiens: glutaminase (EC 3.5.1.2).
  - forward direction; rate law Hill Cooperativity; recombinant; pH 8, 37 °C; Hill coefficient(L-Glutamine) 1.9, S_half(L-Glutamine) 0.00442 to 0.00445 M, Vmax 1.75e-07 mol s^-1 g^-1, concentration(L-Glutamine) 0.0005 to 0.05 M
  - forward direction; rate law Hill Cooperativity; recombinant; pH 7.4, 37 °C; Hill coefficient(L-Glutamine) 2.5, S_half(L-Glutamine) 0.02 M, concentration(L-Glutamine) 0.0005 to 0.05 M
  - forward direction; rate law Hill Cooperativity; recombinant; pH 8, 37 °C; Hill coefficient(Phosphate) 2.27, concentration(L-Glutamine) 0.02 M, concentration(Phosphate) 0 to 0.05 M, S_half(Phosphate) 0.00425 to 0.00451 M, Vmax 1.033e-07 mol s^-1 g^-1
  - forward direction; rate law Hill Cooperativity; recombinant; pH 7.4, 37 °C; S_half(L-Glutamine) 0.0258 M, Hill coefficient(L-Glutamine) 1.56, concentration(L-Glutamine) 0.001 to 0.05 M, Vmax 5.5e-07 mol s^-1 g^-1
  - forward direction; rate law Hill Cooperativity; recombinant; pH 8.2, 37 °C; Hill coefficient(L-Glutamine) 1.5, Vmax 6.383e-07 mol s^-1 g^-1, concentration(L-Glutamine) 0.001 to 0.05 M, S_half(L-Glutamine) 0.0116 M
  - forward direction; rate law Hill Cooperativity; recombinant; pH 7.4, 37 °C; concentration(L-Glutamine) 0.001 to 0.05 M, Vmax 5.183e-07 mol s^-1 g^-1, concentration(NH4+) 0.001 M, S_half(L-Glutamine) 0.0155 M, Hill coefficient(L-Glutamine) 1.87
  - forward direction; rate law Hill Cooperativity; recombinant; pH 8.2, 37 °C; concentration(NH4+) 0.001 M, concentration(L-Glutamine) 0.001 to 0.05 M, Hill coefficient(L-Glutamine) 1.53, S_half(L-Glutamine) 0.0101 M, Vmax 6.2e-07 mol s^-1 g^-1
  - forward direction; rate law Hill Cooperativity; recombinant; pH 7.4, 37 °C; concentration(L-Glutamine) 0.001 to 0.05 M, Vmax 4.6e-07 mol s^-1 g^-1, Hill coefficient(L-Glutamine) 1.93 to 2.05, S_half(L-Glutamine) 0.0115 to 0.0136 M, concentration(Hydrogencarbonate) 0.025 M
  - forward direction; rate law Hill Cooperativity; recombinant; pH 7.4, 37 °C; Hill coefficient(L-Glutamine) 2.21, concentration(Hydrogencarbonate) 0.025 M, Vmax 4.6e-07 mol s^-1 g^-1, S_half(L-Glutamine) 0.0103 M, concentration(NH4Cl) 0.001 M, concentration(L-Glutamine) 0.001 to 0.05 M
  - forward direction; rate law Michaelis-Menten; recombinant; pH 8.6, 37 °C; concentration(L-Glutamine) 0.005 to 0.03 M, Vmax 8.667e-06 mol s^-1 g^-1, Km(L-Glutamine) 0.0041 M
  - forward direction; rate law Catalytic activation; recombinant; pH 7.4, 37 °C; concentration(L-Glutamine) 0.005 M, concentration(NH4+) 0.0005 to 0.1 M, Activation constant(NH4+) 0.001 M, Vmax 5.183e-07 to 5.5e-07 mol s^-1 g^-1
Homo sapiens: glutaminase (EC 3.5.1.2), GLS (O94925). Source: Full-length human glutaminase in complex with an allosteric inhibitor (PMID 22049910).
  - forward direction; tissue kidney; activated by Phosphate; inhibited by Bis-2-(5-phenylacetimido-1,2,4-thiadiazol-2-yl)ethyl sulfide
  - forward direction; tissue kidney; activated by Phosphate
  - forward direction; tissue kidney; activated by Phosphate; rate law Activation; recombinant; pH 8.5, 22 °C; concentration(unknown compound) 8e-05 mg/ml, kcat 22 ± 2 s^-1, Km(L-Glutamine) 0.0014 ± 0.0004 M, concentration(Phosphate) 0.05 M, kcat/Km(L-Glutamine) 1.6e+04 ± 5000 M^-1 s^-1, Activation constant(Phosphate) 0.08 ± 0.008 M
  - forward direction; tissue kidney; activated by Phosphate; rate law Activation; recombinant; pH 8.5, 22 °C; kcat/Km(L-Glutamine) 5300 ± 1200 M^-1 s^-1, Km(L-Glutamine) 0.0019 ± 0.0004 M, concentration(Phosphate) 0.05 M, concentration(unknown compound) 8e-05 mg/ml, Activation constant(Phosphate) 0.076 ± 0.007 M, kcat 10 ± 1 s^-1
Homo sapiens: glutaminase (EC 3.5.1.2), GLS2 (Q9UI32). Source: Full-length human glutaminase in complex with an allosteric inhibitor (PMID 22049910).
  - forward direction; tissue liver; activated by Phosphate; inhibited by Bis-2-(5-phenylacetimido-1,2,4-thiadiazol-2-yl)ethyl sulfide; recombinant; pH 8.5, 22 °C; Km(L-Glutamine) 0.004 ± 0.0002 M, IC50(Bis-2-(5-phenylacetimido-1,2,4-thiadiazol-2-yl)ethyl sulfide) 8.8e-05 ± 1.7e-05 M, concentration(unknown compound) 8e-05 mg/ml, kcat/Km(L-Glutamine) 630 ± 80 M^-1 s^-1, Activation constant(Phosphate) 0.008 ± 0.001 M, kcat 2.5 ± 0.3 s^-1, concentration(Phosphate) 0 to 0.05 M
Lactococcus lactis: glutaminase (EC 3.5.1.2), pyrG (Q9CI75). Source: Thr-431 and Arg-433 are part of a conserved sequence motif of the glutamine amidotransferase domain of CTP synthases and are involved in GTP activation of the Lactococcus lactis enzyme (PMID 12522217).
  - forward direction; rate law Michaelis-Menten; pH 8, 30 °C; Vmax 2.383e-06 ± 5e-08 mol s^-1 g^-1, Km(L-Glutamine) 0.00096 ± 6e-05 M
  - forward direction; activated by GTP; rate law Michaelis-Menten; pH 8, 30 °C; Km(L-Glutamine) 0.00087 ± 3e-05 M, concentration(GTP) 0.001 M, Vmax 6.017e-06 ± 6.667e-08 mol s^-1 g^-1
  - forward direction
  - forward direction; activated by GTP
Lactococcus lactis: CTP synthase (EC 6.3.4.2), pyrG (Q9CI75). Source: Steady-state kinetics of the glutaminase reaction of CTP synthase from Lactococcus lactis. The role of the allosteric activator GTP incoupling between glutamine hydrolysis and CTP synthesis (PMID 12354108).
  - forward direction; rate law Michaelis-Menten; pH 8, 30 °C; concentration(L-Glutamine) 0 to 0.004 M, Km(L-Glutamine) 0.0011 ± 6e-05 M, kcat 0.084 ± 0.002 s^-1, concentration(unknown compound) 1.7e-06 to 1.7e-05 M
  - forward direction; activated by GTP; rate law Michaelis-Menten; pH 8, 30 °C; concentration(unknown compound) 1.7e-06 to 1.7e-05 M, concentration(L-Glutamine) 0 to 0.004 M, concentration(GTP) 0.001 M, kcat 0.259 ± 0.004 s^-1, Km(L-Glutamine) 0.00115 ± 5e-05 M
  - forward direction; cofactor UTP, Adenosine 5-O-(3-thiotriphosphate); rate law Michaelis-Menten; pH 8, 30 °C; concentration(Adenosine 5-O-(3-thiotriphosphate)) 0.001 M, Km(L-Glutamine) 0.00126 ± 9e-05 M, concentration(UTP) 0.001 M, kcat 0.082 ± 0.002 s^-1, concentration(L-Glutamine) 0 to 0.004 M, concentration(unknown compound) 1.7e-06 to 1.7e-05 M
  - forward direction; activated by GTP; cofactor UTP, Adenosine 5-O-(3-thiotriphosphate); rate law Michaelis-Menten; pH 8, 30 °C; concentration(UTP) 0.001 M, Km(L-Glutamine) 0.001 ± 0.0001 M, kcat 0.56 ± 0.02 s^-1, concentration(unknown compound) 1.7e-06 to 1.7e-05 M, concentration(L-Glutamine) 0 to 0.004 M, concentration(GTP) 0.001 M, concentration(Adenosine 5-O-(3-thiotriphosphate)) 0.001 M
  - forward direction; activated by GTP; cofactor UTP, Adenosine 5-O-(3-thiotriphosphate); pH 8, 30 °C; concentration(GTP) 0 to 0.004 M, concentration(Adenosine 5-O-(3-thiotriphosphate)) 0.0001 M, kcat 0.078 s^-1, concentration(UTP) 0.0001 M, Activation constant(GTP) 0.00243 ± 8e-05 M, kcat 1.2 ± 0.03 s^-1, concentration(unknown compound) 1.7e-06 to 1.7e-05 M
  - forward direction; activated by GTP; cofactor Adenosine 5-O-(3-thiotriphosphate), UTP; pH 8, 30 °C; concentration(unknown compound) 1.7e-06 to 1.7e-05 M, concentration(Adenosine 5-O-(3-thiotriphosphate)) 0.001 M, kcat 0.076 s^-1, concentration(UTP) 0.001 M, kcat 1.054 ± 0.007 s^-1, concentration(GTP) 0 to 0.004 M, Activation constant(GTP) 0.00162 ± 3e-05 M
Rattus norvegicus: glutaminase (EC 3.5.1.2).
  - forward direction; rate law Hill Cooperativity; recombinant; pH 8, 37 °C; concentration(L-Glutamine) 0.0005 to 0.05 M, Vmax 1.467e-06 mol s^-1 g^-1, S_half(L-Glutamine) 0.0066 M, Hill coefficient(L-Glutamine) 1.8
  - forward direction; rate law Hill Cooperativity; recombinant; pH 7.4, 37 °C; S_half(L-Glutamine) 0.0186 M, Hill coefficient(L-Glutamine) 2.61, Vmax 1.9e-06 mol s^-1 g^-1, concentration(L-Glutamine) 0.0005 to 0.05 M
  - forward direction; rate law Hill Cooperativity; recombinant; pH 8, 37 °C; concentration(L-Glutamine) 0.02 M, S_half(Phosphate) 0.0061 M, Hill coefficient(Phosphate) 1.9, Vmax 1.433e-06 mol s^-1 g^-1, concentration(Phosphate) 0 to 0.05 M
  - forward direction; rate law Hill Cooperativity; recombinant; pH 7.4, 37 °C; concentration(NH4Cl) 0.001 M, S_half(L-Glutamine) 0.0158 M, Vmax 1.767e-06 mol s^-1 g^-1, concentration(L-Glutamine) 0.01 to 0.05 M, Hill coefficient(L-Glutamine) 2.34
  - forward direction; rate law Hill Cooperativity; recombinant; pH 7.4, 37 °C; Hill coefficient(L-Glutamine) 2.27, Vmax 1.667e-06 mol s^-1 g^-1, concentration(NH4Cl) 0.01 M, S_half(L-Glutamine) 0.0125 M, concentration(L-Glutamine) 0.01 to 0.05 M
  - forward direction; rate law Hill Cooperativity; recombinant; pH 7.4, 37 °C; Vmax 1.75e-06 mol s^-1 g^-1, concentration(KCl) 0.01 M, S_half(L-Glutamine) 0.0169 M, Hill coefficient(L-Glutamine) 2.21, concentration(L-Glutamine) 0.01 to 0.05 M
  - forward direction; rate law Hill Cooperativity; recombinant; pH 7.4, 37 °C; Vmax 1.9e-06 mol s^-1 g^-1, S_half(L-Glutamine) 0.0198 M, concentration(Hydrogencarbonate) 0.025 M, concentration(L-Glutamine) 0.01 to 0.05 M, Hill coefficient(L-Glutamine) 2.61
  - forward direction; rate law Catalytic activation; recombinant; pH 7.4, 37 °C; Activation constant(NH4+) 0.00066 M, concentration(NH4+) 0.001 to 0.01 M, Vmax 1.667e-06 to 1.767e-06 mol s^-1 g^-1, concentration(L-Glutamine) 0.005 M
Rattus norvegicus: glutaminase (EC 3.5.1.2), Gls2 (P28492). Source: Allosteric properties of phosphate-activated glutaminase of human liver mitochondria (PMID 6704422).
  - forward direction; tissue liver; activated by NH4+; rate law Catalytic activation; recombinant; pH 7.4, 37 °C; Vmax 1.667e-06 to 1.9e-06 mol s^-1 g^-1, concentration(NH4+) 0.0001 to 0.001 M, Activation constant(NH4+) 0.00021 M, concentration(L-Glutamine) 0.005 M
Saccharomyces cerevisiae: Pentosyltransferases (EC 2.4.2), HIS7 (P33734). Source: Substrate-induced changes in the ammonia channel for imidazole glycerol phosphate synthase (PMID 12795596).
  - forward direction; activated by N-(5'-Phospho-D-1'-ribulosylformimino)-5-amino-1-(5''-phospho-D-ribosyl)-4-imidazolecarboxamide; pH 7, 30 °C; kcat/Km(L-Glutamine) 5800 M^-1 s^-1, Km(L-Glutamine) 0.0012 M, kcat 6.8 s^-1, concentration(L-Glutamine) 0.00025 to 0.02 M, EC50(N-(5'-Phospho-D-1'-ribulosylformimino)-5-amino-1-(5''-phospho-D-ribosyl)-4-imidazolecarboxamide) 4.6e-06 M
  - forward direction; activated by Phosphoarabinitolyl-formimino-AICAR-phosphate; pH 7, 30 °C; EC50(Phosphoarabinitolyl-formimino-AICAR-phosphate) 1.1e-06 M, Km(L-Glutamine) 0.0009 M, concentration(L-Glutamine) 0.00025 to 0.02 M, kcat/Km(L-Glutamine) 2300 M^-1 s^-1, kcat 2.15 s^-1
  - forward direction; activated by D-erythro-1-(Imidazol-4-yl)glycerol 3-phosphate; pH 7, 30 °C; EC50(D-erythro-1-(Imidazol-4-yl)glycerol 3-phosphate) 0.0014 M, kcat/Km(L-Glutamine) 130 M^-1 s^-1, concentration(L-Glutamine) 0.00025 to 0.02 M, Km(L-Glutamine) 0.0011 M, kcat 0.14 s^-1
  - forward direction; activated by 1-(5'-Phosphoribosyl)-5-amino-4-imidazolecarboxamide; pH 7, 30 °C; kcat/Km(L-Glutamine) 31 M^-1 s^-1, kcat 0.06 s^-1, EC50(1-(5'-Phosphoribosyl)-5-amino-4-imidazolecarboxamide) 0.0013 M, Km(L-Glutamine) 0.0018 M, concentration(L-Glutamine) 0.00025 to 0.02 M
  - forward direction; activated by D-erythro-1-(Imidazol-4-yl)glycerol 3-phosphate, N-(hydroxyimino)-5-aminoimidazole-4-carboxamide; pH 7, 30 °C; concentration(L-Glutamine) 0.00025 to 0.02 M, kcat 0.14 s^-1, Km(L-Glutamine) 0.0018 M, kcat/Km(L-Glutamine) 78 M^-1 s^-1
  - forward direction; activated by N-(hydroxyimino)-5-aminoimidazole-4-carboxamide; pH 7, 30 °C; kcat/Km(L-Glutamine) 84 M^-1 s^-1, concentration(L-Glutamine) 0.00025 to 0.02 M, Km(L-Glutamine) 0.0005 M, EC50(N-(hydroxyimino)-5-aminoimidazole-4-carboxamide) 0.00054 M, kcat 0.04 s^-1
  - forward direction; activated by D-erythro-1-(Imidazol-4-yl)glycerol 3-phosphate, 1-(5'-Phosphoribosyl)-5-amino-4-imidazolecarboxamide; pH 7, 30 °C; concentration(L-Glutamine) 0.00025 to 0.02 M, Km(L-Glutamine) 0.0003 M, kcat 0.12 s^-1, kcat/Km(L-Glutamine) 380 M^-1 s^-1
  - forward direction; inhibited by N-(5'-Phospho-D-1'-ribulosylformimino)-5-amino-1-(5''-phospho-D-ribosyl)-4-imidazolecarboxamide
  - forward direction; inhibited by N-(5'-Phospho-D-1'-ribulosylformimino)-5-amino-1-(5''-phospho-D-ribosyl)-4-imidazolecarboxamide; pH 7, 30 °C; kcat 6.9 ± 0.3 s^-1, concentration(N-(5'-Phospho-D-1'-ribulosylformimino)-5-amino-1-(5''-phospho-D-ribosyl)-4-imidazolecarboxamide) 0.0001 M, Km(L-Glutamine) 0.0018 ± 0.0002 M, concentration(L-Glutamine) 0.00025 to 0.02 M, kcat/Km(L-Glutamine) 3800 ± 400 M^-1 s^-1
  - forward direction; pH 7, 30 °C; concentration(L-Glutamine) 0.00025 to 0.02 M, kcat/Km(L-Glutamine) 1.18 ± 0.06 M^-1 s^-1, kcat 0.0055 ± 0.0001 s^-1, Km(L-Glutamine) 0.0047 ± 0.0002 M
  - forward direction
Saccharomyces cerevisiae: glutaminase (EC 3.5.1.2), SNO1 (Q03144), SNZ1 (Q03148). Source: Characterization of the products of the genes SNO1 and SNZ1 involved in pyridoxine synthesis in Saccharomyces cerevisiae (PMID 14764090).
  - forward direction; rate law Michaelis-Menten; recombinant; pH 8, 30 °C; Vmax 8e-06 mol s^-1 g^-1, concentration(L-Glutamine) 0.001 to 0.01 M, Km(L-Glutamine) 0.0034 M, concentration(unknown compound) 0.05 mg/ml
Streptococcus pyogenes: glutaminyl-tRNA synthase (glutamine-hydrolysing) (EC 6.3.5.7). Source: Mechanistic studies of reaction coupling in Glu-tRNAGln amidotransferase (PMID 11371208).
  - forward direction; rate law Michaelis-Menten; recombinant; pH 7, 22 °C; kcat 0.019 ± 0.008 s^-1, concentration(unknown compound) 8.3e-08 M, Km(L-Glutamine) 3.48e-05 ± 1.45e-05 M, kcat/Km(L-Glutamine) 550 M^-1 s^-1
  - forward direction; activated by ATP; rate law Michaelis-Menten; recombinant; pH 7, 22 °C; kcat 0.017 ± 0.007 s^-1, concentration(unknown compound) 8.3e-08 M, concentration(ATP) 0.001 M, kcat/Km(L-Glutamine) 610 M^-1 s^-1, Km(L-Glutamine) 2.78e-05 ± 1.08e-05 M
  - forward direction; activated by L-Glutamyl-tRNA(Gln); rate law Michaelis-Menten; recombinant; pH 7, 22 °C; kcat/Km(L-Glutamine) 9900 M^-1 s^-1, kcat 0.14 ± 0.01 s^-1, concentration(L-Glutamyl-tRNA(Gln)) 1e-05 M, Km(L-Glutamine) 1.42e-05 ± 4.8e-06 M, concentration(unknown compound) 8.3e-09 M
Thermotoga maritima: Ammonia-lyases (EC 2.4.2 4.3.1), hisH (Q9X0C8), hisF (Q9X0C6). Source: Imidazole glycerol phosphate synthase from Thermotoga maritima. Quaternary structure, steady-state kinetics, and reaction mechanism of the bienzyme complex (PMID 11264293).
  - forward direction; activated by D-erythro-1-(Imidazol-4-yl)glycerol 3-phosphate; rate law Michaelis-Menten; recombinant; pH 8, 25 °C; kcat/Km(L-Glutamine) 200 M^-1 s^-1, concentration(L-Glutamine) 0 to 0.005 M, Kd(D-erythro-1-(Imidazol-4-yl)glycerol 3-phosphate) 0.0015 M, Km(L-Glutamine) 0.0005 M, kcat 0.1 s^-1
  - forward direction; activated by 5-(5-Phospho-D-ribosylaminoformimino)-1-(5-phosphoribosyl)-imidazole-4-carboxamide; rate law Michaelis-Menten; recombinant; pH 8, 25 °C; Kd(5-(5-Phospho-D-ribosylaminoformimino)-1-(5-phosphoribosyl)-imidazole-4-carboxamide) 0.023 M, kcat 0.1 s^-1, concentration(L-Glutamine) 0 to 0.005 M

Reaction: H2O + L-Glutamine <-> L-Glutamate + NH3 (SABIO-RK)